EC 6.2.1.73: L-tryptophan-[L-tryptophyl-carrier protein] ligase (BRENDA)
MetaCyc pathways: 3-hydroxyquinaldate biosynthesis; fumitremorgin C biosynthesis; malbrancheamide biosynthesis; quinoxaline-2-carboxylate biosynthesis

Protein in Streptomyces griseovariabilis subsp. bandungensis: qui18 (G9JKM4) [Zhang 2013]
Substrates and products in Streptomyces griseovariabilis subsp. bandungensis: (L-tryptophyl)adenylate + holo-[L-tryptophyl-carrier protein Qui18] -> AMP + L-tryptophyl-[L-tryptophyl-carrier protein Qui18] [Zhang 2013]; ATP + L-tryptophan + holo-[L-tryptophyl-carrier protein Qui18] -> AMP + diphosphate + -L-tryptophyl-[L-tryptophyl-carrier protein Qui18] [Zhang 2013]; ATP + tryptophan -> diphosphate + (L-tryptophyl)adenylate [Zhang 2013]; no substrates: D-tryptophan or L-phenylalanine [Zhang 2013]
Function in Streptomyces griseovariabilis subsp. bandungensis: physiological function (during biosynthesis of echinomycin, the beginning precursor, L-tryptophan is loaded onto non-ribosomal peptide synthase protein Qui18, which contains both adenylation and PCP domains. The adenylation domain activates L-tryptophan by adenylation and subsequently catalyzes the formation of a thioester bond between the carbonyl group of adenylated tryptophan and the thiol group of phosphopantetheine on PCP domain and thereby loading tryptophan onto the PCP domain of Qui18 to form tryptophanyl-S-Qui18. Enzyme Qui18 interacts with MbtH-like protein Qui5. Two subunits of Qui5 and two subunits of Qui18 form a hetero-tetramer) [Zhang 2013]
Post-translational modification in Streptomyces griseovariabilis subsp. bandungensis: phospholipoprotein (cytalytic activity of Qui18 requires phosphopantetheinylating its peptidyl carrier domain) [Zhang 2013]
Subunits in Streptomyces griseovariabilis subsp. bandungensis: x * 64496, mass spectrometry, Qui18 without phosphopantetheinylation [Zhang 2013]
Names used in Streptomyces griseovariabilis subsp. bandungensis: Qui18 [Zhang 2013]

References:
[Zhang 2013] Zhang, C.; Kong, L.; Liu, Q.; Lei, X.; Zhu, T.; Yin, J.; Lin, B.; Deng, Z.; You, D. In vitro characterization of echinomycin biosynthesis formation and hydroxylation of L-tryptophanyl-S-enzyme and oxidation of (2S,3S) beta-hydroxytryptophan (2013), PLoS ONE, 8, e56772 .